# NRP2+PLXNA3
Organism: Homo sapiens

Ligands in cell-cell communication lists:
1. SEMA3B (Semaphorin-3B): listed by CellChatDB (via LIANA), CellChatDB v2, Cellinker (via LIANA), LIANA consensus; SEMA3 signalling; secreted signaling; PMID 27533782
2. SEMA3C (Semaphorin-3C): listed by CellChatDB (via LIANA), CellChatDB v2, Cellinker (via LIANA), LIANA consensus; SEMA3 signalling; secreted signaling; PMID 27533782
3. SEMA3D (Semaphorin-3D): listed by CellChatDB (via LIANA), CellChatDB v2, Cellinker (via LIANA), LIANA consensus; SEMA3 signalling; secreted signaling; PMID 27533782
4. SEMA3F (Semaphorin-3F): listed by CellChatDB (via LIANA), CellChatDB v2, Cellinker (via LIANA), LIANA consensus; SEMA3 signalling; secreted signaling; PMID 27533782
5. SEMA3G (Semaphorin-3G): listed by CellChatDB (via LIANA), CellChatDB v2, Cellinker (via LIANA), LIANA consensus; SEMA3 signalling; secreted signaling; PMID 27533782